Differences between oxidative phosphorylation, anaerobic glycolysis, and aerobic glycolysis (Warburg effect)
Imaging Metabolic Processes to Predict Radiation Responses. Sarwat Naz, et al. Semin Radiat Oncol. 2019 Jan;29(1):81-89. PMC6333210, F7

(A): Differences between oxidative phosphorylation, anaerobic glycolysis, and aerobic glycolysis (Warburg effect). In the presence of oxygen, nonproliferating tissues first metabolize glucose to pyruvate via glycolysis and then completely oxidize most of that pyruvate in the mitochondria to CO2 during the process of oxidative phosphorylation. In tumor cells, even when oxygen is available, glucose is metabolized through aerobic glycolytic pathway generating lactate. (Adapted from Vander Heiden, et al., with permission) (B): Schematic representation of various metabolic pathways 1-13C Pyruvate participates in and the corresponding NMR peaks.

Possible Homo sapiens genes, matched automatically to the figure's text: DUOXA1
